NAD+ + Isocitric acid = NADH + 2-Oxo-glutaric acid + CO2 ( Citrate cycle )

Organism: Homo sapiens
Source: INOH (Pathway Commons 12) MI0035344

Steps:

(1) Oxidation/reduction
Inputs: NAD+ + Isocitric acid
Outputs: CO2 + NADH + 2-Oxo-glutaric acid
Reversible.
Compartment: cell
Catalyst: IDH3G | IDH3B | IDH3A
Follows, from another pathway: Citric acid = Isocitric acid ( Citrate cycle ); Citric acid = cis-Aconitic acid + H2O ( Citrate cycle )

Genes (3): IDH3A, IDH3B, IDH3G